Protein: MKNK1 (MAPK interacting serine/threonine kinase 1)
Species: Homo sapiens
Database: PhosphoSitePlus regulatory sites
Protein type: EC 2.7.11.1; KINASE; Kinase, protein; Protein kinase, CAMK; Protein kinase, Ser/Thr (non-receptor); Translation
UniProt: Q9BUB5

Modified sites with a known effect (5):
- T209 phosphorylation: NSCTPITtPELTTPC | domain Pkinase | function: intracellular localization; enzymatic activity, induced | note: Leaves nucleus to cytoplasm upon phosphorylation. | PMID 17590453
- T214 phosphorylation: ITTPELTtPCGSAEY | domain Pkinase | function: intracellular localization; enzymatic activity, induced | note: Leaves nucleus to cytoplasm upon phosphorylation. | PMID 17590453
- T250 phosphorylation: NSCTPITtPELTTPC | domain Pkinase | function: enzymatic activity, induced | process: apoptosis, inhibited; cell growth, altered | note: Disruption of Mnk1 Mnk2 enhances As2O4 inducedapoptosis. | PMID 17130135; 17590453; 18299328
- T255 phosphorylation: ITTPELTtPCGSAEY | domain Pkinase | function: enzymatic activity, induced | process: apoptosis, inhibited; cell growth, altered | note: Disruption of Mnk1 Mnk2 enhances As2O4 inducedapoptosis. | PMID 17130135; 17590453; 18299328
- S353 phosphorylation: QVLQRNSsTMDLTLF | function: activity, inhibited | PMID 28545025
